Magnesium gluconate Drug Metabolism (SMP0130604)

Organism: Homo sapiens
Category: Metabolic

Proteins:
Solute carrier organic anion transporter family member 1B1 (SLCO1B1, Q9Y6L6)

Compounds and other labels in the diagram:
Liver; Magnesium

Summary:
Magnesium gluconate is a drug that is not metabolized by the human body as determined by current research and biotransformer analysis. Magnesium gluconate passes through the liver and is then excreted from the body mainly through the kidney.

References:
PMID 29126136, PMID 10358072, PMID 10601278, PMID 10644574